EC 3.11.1.2: phosphonoacetate hydrolase (BRENDA)
Reaction: Phosphonoacetate + H2O = acetate + phosphate
Class: Hydrolases > Acting on carbon-phosphorus bonds > Acting on carbon-phosphorus bonds (only sub-subclass identified to date)
Synonyms: Hydrolase, phosphonoacetate, PAc hydrolase, PhnA
KEGG pathways: Microbial metabolism in diverse environments; Phosphonate and phosphinate metabolism
MetaCyc pathways: phosphonoacetate degradation

Protein:
- Pseudomonas fluorescens, Pseudomonas fluorescens 23F, Penicillium oxalicum [McGrath 1995a, McGrath 1995b, McMullan 1994, Kulakova 1997, Forlani 2006, Klimek-Ochab 2006, Kim 2011]
- DSM 15170; Roseovarius nubinhibens [Cooley 2011]
- a coccolithophore from coastal mesocosm in a fjord close to Bergen, Norway, gene phnA; Emiliania huxleyi [Gilbert 2009]
- a dinoflagellate from coastal mesocosm in a fjord close to Bergen, Norway, gene phnA; Karenia mikimotoi [Gilbert 2009]
- gene phnA; Paraburkholderia xenovorans, Photobacterium rosenbergii, Photobacterium rosenbergii CC006, Sorangium cellulosum, Vibrio campbellii, Vibrio campbellii CC028, Sinorhizobium meliloti [Gilbert 2009, Borisova 2011, Perry 2013]
- gene phnA on a megaplasmid; Sinorhizobium medicae, Sinorhizobium medicae WSM419, Sinorhizobium meliloti [Gilbert 2009]
- induction of enzyme by grwoth on phosphonoacetate or 2-aminoethyl phosphonate as the sole phosphorus source and a pyruvate carbon source. Model of carbon catabolite repression; Agromyces fucosus, Agromyces fucosus Vs2 [O'Loughlin 2006]
- strains CC040 and CC004, gene phnA; Vibrio harveyi [Gilbert 2009]
- strains LMG197032 and LMG197033; no activity in Vibrio shiloi [Gilbert 2009]
- substrate-inducible enzyme, expression is independent of the phosphate status of the cell; Curtobacterium sp., Curtobacterium sp. PA1, Pseudomonas sp., Pseudomonas sp. PA2 [McGrath 1999]
- A0A0H3KB87 (strain ATCC 17616, gene phnA; A0A0H3KB87: gene phnA); Burkholderia multivorans [Gilbert 2009]
- Bamb_3194 (Q0BAS3) (gene phnA); Burkholderia ambifaria, Burkholderia ambifaria AMMD [Gilbert 2009]
- H16_B1948 (Q0JZU4), phnA (Q0K2Z6) (H16_B1948 (Q0JZU4): gene phnA; phnA (Q0K2Z6): gene phnA); Cupriavidus necator, Cupriavidus necator H16 / ATCC 23440 / NCIB 10442 / S-10-1 [Gilbert 2009]
- phnA (Q51782) (gene phnA); Pseudomonas fluorescens [Villarreal-Chiu 2012]
- phnA (Q6N3F7) (gene phnA); Rhodopseudomonas palustris, Rhodopseudomonas palustris CGA009 [Gilbert 2009]
- phnA (Q92UV8) (gene phnA); Sinorhizobium meliloti [Agarwal 2011]
- Q01YC7 (gene phnA); Candidatus Solibacter usitatus, Candidatus Solibacter usitatus Ellin6076 [Gilbert 2009]
- Veis_1096 (A1WGW5) (gene phnA); Verminephrobacter eiseniae, Verminephrobacter eiseniae EF01-2 [Gilbert 2009]

Reaction and mechanism:
- Phosphonoacetate + H2O = acetate + phosphate (structure and mechanism of the P-C bond cleaving enzyme, nucleophilic catalysis involving a zinc ion, overview. Modeling of the catalytic mechanism); Pseudomonas fluorescens [Kim 2011]

Natural substrates and products:
- phosphonoacetate + H2O -> ? (inducible only in the presence of its sole substrate, does not require phosphate starvation); Pseudomonas fluorescens [McMullan 1994]
- Phosphonoacetate + H2O -> acetate + phosphate; Pseudomonas fluorescens, Pseudomonas fluorescens 23F, Sinorhizobium meliloti, Roseovarius nubinhibens [Kim 2011, Agarwal 2011, Borisova 2011, Cooley 2011, Villarreal-Chiu 2012]
- Phosphonoacetate + H2O -> acetate + phosphate (route of microbial metabolism of xenobiotic organophosphonates, substrate can serve as the sole source of carbon, energy and phosphate for the organism in the range of 40-100 mM); Pseudomonas sp., Curtobacterium sp., Pseudomonas sp. PA2, Curtobacterium sp. PA1 [McGrath 1999]

Substrates and products:
- substrate specificity, overview. No activity with fosfomycin or phosphonopyruvate; Pseudomonas fluorescens, Pseudomonas fluorescens 23F [Kim 2011]
- Phosphonoacetate + H2O -> acetate + phosphate; Pseudomonas fluorescens, Pseudomonas fluorescens 23F, Penicillium oxalicum, Sinorhizobium meliloti [McGrath 1995a, McGrath 1995b, McMullan 1994, Kulakova 1997, Klimek-Ochab 2006, Perry 2013]
- Phosphonoacetate + H2O -> acetate + phosphate (absolutely specific for, overview); Pseudomonas sp., Curtobacterium sp., Pseudomonas sp. PA2, Curtobacterium sp. PA1 [McGrath 1999]
- Phosphonoacetate + H2O -> acetate + phosphate (metal-assisted hydrolytic cleavage of the C-P bond); Pseudomonas fluorescens [Villarreal-Chiu 2012]

Metals and ions:
- no effects by Mg2+, Ca2+, Ni2+, Mn2+, Cr2+, Cu2+ at 3 mM; Pseudomonas fluorescens [Kim 2011]
- reaction is phosphate insensitive, no effect by Fe3+ or Ca2+, no activation by organophosphononate analogues; Pseudomonas sp. [McGrath 1999]
- reaction is phosphate insensitive, no effect by Mn2+ or Fe3+, no activation by organophosphononate analogues; Curtobacterium sp. [McGrath 1999]
- Co2+ (activates 2fold at 3 mM); Pseudomonas fluorescens [Kim 2011]
- Co2+ (activates 3.75fold at 1 mM); Pseudomonas sp. [McGrath 1999]
- Co2+ (enhances activity); Pseudomonas fluorescens [McGrath 1995a]
- Co2+ (slightly activates 1.1fold at 1 mM); Curtobacterium sp. [McGrath 1999]
- Mg2+ (slightly activates 1.1fold at 1 mM); Curtobacterium sp. [McGrath 1999]
- Mn2+ (activates 2.7fold at 1 mM); Pseudomonas sp. [McGrath 1999]
- Mn2+ (enhances activity); Pseudomonas fluorescens [McGrath 1995a]
- Zn2+ (1.3fold activation at 1 mM); Curtobacterium sp. [McGrath 1999]
- Zn2+ (activates 10fold at 3 mM, the phosphonoformate ligand and two zinc ions are bound at the core domain); Pseudomonas fluorescens [Kim 2011]
- Zn2+ (dependent on, 4-7fold activation at 1 mM); Pseudomonas sp. [McGrath 1999]
- Zn2+ (enhances activity, best activation at 1 mM); Pseudomonas fluorescens [McGrath 1995a]
- Zn2+ (increases kcat and Km, decreasing kcat/KM, in the reaction); Sinorhizobium meliloti [Borisova 2011]

Activators (+):
- Phosphonoacetate (substrate activation, mechanism, overview); Pseudomonas fluorescens [Kim 2011]

Inhibitors (-):
- reaction is phosphate insensitive, no inhibition by iodoacetic acid, chloroacetic acid, acetic acid, phosphorous acid; Curtobacterium sp., Pseudomonas sp. [McGrath 1999]
- 1,10-phenanthroline (1 mM, complete inhibition); Pseudomonas fluorescens [McGrath 1995a]
- 1,10-phenanthroline (34% inhibition at 1 mM, 76% inhibition at 10 mM); Curtobacterium sp. [McGrath 1999]
- 1,10-phenanthroline (complete inhibition at 1 mM); Pseudomonas sp. [McGrath 1999]
- 2-mercaptoethanol (58% inhibition at 10 mM); Pseudomonas sp. [McGrath 1999]
- 2-mercaptoethanol (73% inhibition at 10 mM); Curtobacterium sp. [McGrath 1999]
- 2-phosphonopropionic acid (33% inhibition at 10 mM); Curtobacterium sp. [McGrath 1999]
- 2-phosphonopropionic acid (about 30% inhibition at 10 mM); Pseudomonas sp. [McGrath 1999]
- 3-phosphonopropionate; Pseudomonas fluorescens [McGrath 1995a]
- 3-phosphonopropionic acid (about 30% inhibition at 10 mM); Pseudomonas sp. [McGrath 1999]
- Arsonoacetate (weak); Pseudomonas fluorescens [McMullan 1994]
- dithiothreitol; Pseudomonas fluorescens [McMullan 1994]
- dithiothreitol (47% inhibition at 10 mM); Curtobacterium sp., Pseudomonas sp. [McGrath 1999]
- EDTA (5 mM, complete inhibition); Pseudomonas fluorescens [McGrath 1995a]
- EDTA (50% inhibition at 2 mM); Curtobacterium sp. [McGrath 1999]
- EDTA (complete inhibition at 2 mM); Pseudomonas sp. [McGrath 1999]
- iminodiacetate; Pseudomonas fluorescens [McMullan 1994]
- iminodiacetic acid (64% inhibition at 10 mM); Curtobacterium sp., Pseudomonas sp. [McGrath 1999]
- malonate (weak); Pseudomonas fluorescens [McMullan 1994]
- Mg2+ (slight inhibition of 17% at 1 mM); Pseudomonas sp. [McGrath 1999]
- Na2S; Pseudomonas fluorescens [McMullan 1994]
- Phosphonoacetate (substrate inhibition at 25 mM and above); Pseudomonas fluorescens [McGrath 1995a]
- Phosphonoformate; Pseudomonas fluorescens, Sinorhizobium meliloti [McGrath 1995a, Agarwal 2011]
- Phosphonoformate (competitive inhibitor, the phosphonoformate ligand and two zinc ions are bound at the core domain); Pseudomonas fluorescens [Kim 2011]
- Phosphonoformic acid (about 70% inhibition at 10 mM); Curtobacterium sp., Pseudomonas sp. [McGrath 1999]
- phosphonoproprionate (competitive inhibitor); Pseudomonas fluorescens [Kim 2011]
- Phosphonopyruvate (competitive inhibitor); Pseudomonas fluorescens [Kim 2011]
- Sulfonoacetate (weak); Pseudomonas fluorescens [McMullan 1994]

Ki:
- 0.049 mM for Phosphonoformate (pH 7.0, 25°C); Pseudomonas fluorescens [Kim 2011]
- 0.19 mM for Phosphonoformate (pH 7.0, 30°C); Pseudomonas fluorescens [Kim 2011]
- 1.2 mM for phosphonoproprionate (pH 7.0, 30°C); Pseudomonas fluorescens [Kim 2011]
- 1.2 mM for Phosphonopyruvate (pH 7.0, 30°C); Pseudomonas fluorescens [Kim 2011]

KM:
- steady-state kinetics analysis; Sinorhizobium meliloti [Borisova 2011]
- 0.0078 mM for Phosphonoacetate (pH 7.5, 30°C); Curtobacterium sp. [McGrath 1999]
- 0.0221 mM for Phosphonoacetate (pH 7.5, 30°C, recombinant enzyme); Sinorhizobium meliloti [Borisova 2011]
- 1.25 mM for Phosphonoacetate; Pseudomonas fluorescens [McGrath 1995a]
- 1.5 mM for Phosphonoacetate (pH 7.5, 30°C, 1 mM Zn2+); Pseudomonas sp. [McGrath 1999]
- 1.9 mM for Phosphonoacetate (pH 8.0, 35°C); Penicillium oxalicum [Klimek-Ochab 2006]

kcat:
- 0.9 s-1 for Phosphonoacetate (pH 7.5, 30°C, recombinant enzyme); Sinorhizobium meliloti [Borisova 2011]
- 1.1 s-1 for Phosphonoacetate (pH 7.5, 30°C, recombinant enzyme, with 0.01 mM Zn2+); Sinorhizobium meliloti [Borisova 2011]
- 1.7 s-1 for Phosphonoacetate (pH 8.0, 35°C); Penicillium oxalicum [Klimek-Ochab 2006]
- 3 s-1 for Phosphonoacetate; Pseudomonas fluorescens [McGrath 1995a]

kcat/KM:
- 4100 mM-1 s-1 for Phosphonoacetate (pH 7.5, 30°C, recombinant enzyme); Sinorhizobium meliloti [Borisova 2011]

Specific activity:
- 665 µmol/min/mg (pH 8.0, 35°C); Penicillium oxalicum [Klimek-Ochab 2006]

Function:
- C-P bond hydrolysis by phosphonoacetate hydrolase, structure and mechanism, overview. Structure analysis of bound substrate, product, inhibitor, and a covalently bound transition state mimic provide insight into active site features that may facilitate cleavage of the C-P bond; Sinorhizobium meliloti [Agarwal 2011]
- evolution (the P-C bond cleaving enzyme phosphonoacetate hydrolase belongs to the alkaline phosphatase superfamily); Pseudomonas fluorescens [Kim 2011]
- evolution (the enzyme is a member of the alkaline phosphatase superfamily. Distributionof phnX homologs within sequenced bacterial genomes, overview); Pseudomonas fluorescens [Villarreal-Chiu 2012]
- metabolism (2-aminoethylphosphonate is catabolized to phosphonoacetate, which is converted to acetate and inorganic phosphate by phosphonoacetate hydrolase, PhnA); Sinorhizobium meliloti [Agarwal 2011]
- metabolism (catabolic C-P-bond metabolism in bacteria, and the pathways for the microbial metabolism of phosphonates, overview. The enzyme is involved in the phosphonoacetate catabolism); Pseudomonas fluorescens [Villarreal-Chiu 2012]
- metabolism (the enzyme catalyzes a step in the 2-aminoethylphosphonate degradation, conversion of 2-aminoethylphosphonate to phosphate and degradation of phosphonate compounds, pathway overview); Sinorhizobium meliloti [Borisova 2011]
- metabolism (the enzyme is involved in the 2-aminoethylphosphonic acid degradation pathway, overview); Pseudomonas fluorescens [Kim 2011]
- metabolism (the enzyme is involved in the pathway of 2-aminoethylphosphonic acid degradation, overview); Roseovarius nubinhibens [Cooley 2011]

Source tissue:
- the organism is capable of utilizing phosphonoacetate as sole C and P source; Pseudomonas fluorescens [Villarreal-Chiu 2012]
- culture condition:phosphonoacetate-grown cell (linear yield of enzyme in 0-100 mM phosphonoacetate, decrease in activity at higher concentrations); Pseudomonas sp. [McGrath 1999]
- culture condition:phosphonoacetate-grown cell (linear yield of enzyme in 0-40 mM phosphonoacetate, decrease in activity at higher concentrations); Curtobacterium sp. [McGrath 1999]
- culture condition:phosphonoacetate-grown cell (phosphonoacetate as the sole carbon and phosphorus source); Pseudomonas fluorescens [McGrath 1995a]

Variants:
- construction of a phnA deletion mutant; Sinorhizobium meliloti [Borisova 2011]

Subunits:
- PAc hydrolase monomer is comprised of a large alpha/beta/alpha core domain of residues 1-245 and 367-388, 6-stranded mixed beta-sheet, and a smaller alpha/beta cap domain comprising residues 255-360, as 4-stranded antiparallel beta-sheet; Pseudomonas fluorescens [Kim 2011]
- x * 48400, recombinant His6-tagged PhnA, SDS-PAGE; Sinorhizobium meliloti [Borisova 2011]
- dimer (2 * 38000, SDS-PAGE); Pseudomonas fluorescens [McGrath 1995a]
- dimer (2 * 44237, calculation from nucleotide sequence); Pseudomonas fluorescens [Kulakova 1997]
- homodimer (2 * 44239, sequence calculation and gel filtration); Pseudomonas fluorescens [Kim 2011]
- monomer (1 * 43200, SDS-PAGE); Penicillium oxalicum [Klimek-Ochab 2006]

Molecular weight:
- 38000 Da (2 * 38000, SDS-PAGE); Pseudomonas fluorescens [McGrath 1995a]
- 42600 Da (gel filtration); Penicillium oxalicum [Klimek-Ochab 2006]
- 43200 Da (1 * 43200, SDS-PAGE); Penicillium oxalicum [Klimek-Ochab 2006]
- 44237 Da (2 * 44237, calculation from nucleotide sequence); Pseudomonas fluorescens [Kulakova 1997]
- 44239 Da (2 * 44239, sequence calculation and gel filtration); Pseudomonas fluorescens [Kim 2011]
- 48400 Da (x * 48400, recombinant His6-tagged PhnA, SDS-PAGE); Sinorhizobium meliloti [Borisova 2011]
- 80000 Da (gel filtration); Pseudomonas fluorescens [McGrath 1995a]
- 93000 Da (gel filtration, recombinant enzyme); Pseudomonas fluorescens [Kim 2011]

pH optimum:
- 7-8 (assay at); Pseudomonas fluorescens [Kim 2011]
- 7.5 (assay at); Sinorhizobium meliloti [Borisova 2011]
- 7.8; Pseudomonas fluorescens [McGrath 1995a]
- 8; Pseudomonas sp., Curtobacterium sp. [McGrath 1999]
- 8.3; Penicillium oxalicum [Klimek-Ochab 2006]

pH range:
- 7-9.6 (pH 7.0: about 65% of maximal activity, pH 9.6: about 75% of maximal activity); Pseudomonas fluorescens [McGrath 1995a]
- 7.5-8.6 (more than 90% of maximum activity); Penicillium oxalicum [Klimek-Ochab 2006]

Temperature optimum:
- 25-30 °C (assay at); Pseudomonas fluorescens [Kim 2011]
- 30 °C (assay at); Sinorhizobium meliloti [Borisova 2011]
- 37 °C; Pseudomonas fluorescens [McGrath 1995a]
- 52 °C; Penicillium oxalicum [Klimek-Ochab 2006]
- 60 °C; Pseudomonas sp., Curtobacterium sp. [McGrath 1999]

Temperature range:
- 20-45 °C (20°C: about 40% of maximal activity, 45°C: about 50% of maximal activity); Pseudomonas fluorescens [McGrath 1995a]
- 40-75 °C (half-maximal activity at 40 and 75°C); Pseudomonas sp., Curtobacterium sp. [McGrath 1999]

pI:
- 7.1 (isoelectric focusing); Penicillium oxalicum [Klimek-Ochab 2006]

pH stability:
- 6.2 (above pH 6.2 stable for at least 10 min); Penicillium oxalicum [Klimek-Ochab 2006]

Thermal stability:
- 40 °C (30 min, rapid loss of activity); Pseudomonas fluorescens [McGrath 1995a]
- 60 °C (30 min, 70% remaining activity, rapid inactivation above); Curtobacterium sp. [McGrath 1999]
- 60 °C (30 min, 78% remaining activity, rapid inactivation above); Pseudomonas sp. [McGrath 1999]

Storage:
- -20°C, 35% loss of activity after 31 days, 45% loss of activity after 34 days; Pseudomonas fluorescens [McGrath 1995a]

Crystal structure:
- purified recombinant enzyme in in the presence of Zn2+, Mg2+, phosphonoformate and tartrate, from 30 mM K+BICINE, pH 8.5, and 1 mM ZnCl2, mixed with 10% poly(ethylene glycol) 8000, 100 mM Mg-acetate, and 5 mM phosphonoformate buffered at pH 7.0 with 100 mM MOPSO, X-ray diffraction structure determination and analysis at 2.8 A resolution, multiple isomorphous replacement with two heavy-atom derivatives; Pseudomonas fluorescens [Kim 2011]
- selenomethionine-labeled enzyme, on-chip technology using a 24-well hybrid array chip, X-ray diffraction structure determination and analysis at 2.11 A resolution, crystallization screening and optimization, and usage of a microfluidic approach for the crystallization and de novo X-ray structure determination of novel targets via on-chip anomalous X-ray diffraction analysis, method validation; Sinorhizobium meliloti [Perry 2013]
- X-ray diffraction structure determination and analysis at 1.35 A resolution, cocrystal structures with phosphonoacetate substrate, acetate, phosphonoformate inhibitor, and a covalently bound transition state mimic; Sinorhizobium meliloti [Agarwal 2011]

Cloning:
- expression in Escherichia coli and Pseudomonas putida; Pseudomonas fluorescens [Kulakova 1997]
- gene phnA, DNA and amino acid sequence determination and analysis, phylogenetic analysis of marine phytoplankton organisms, sequence comparisons and taxonomic identifications, detailed overview; Sinorhizobium meliloti, Vibrio harveyi, Emiliania huxleyi, Paraburkholderia xenovorans, Burkholderia multivorans, Cupriavidus necator, Burkholderia ambifaria, Photobacterium rosenbergii, Vibrio campbellii, Karenia mikimotoi, Sinorhizobium medicae, Sorangium cellulosum, Candidatus Solibacter usitatus, Rhodopseudomonas palustris, Verminephrobacter eiseniae [Gilbert 2009]
- gene phnA, expression of N-terminally His6-tagged PhnA in Escherichia coli; Sinorhizobium meliloti [Borisova 2011]
- gene phnA, the gene is encoded within an operon whose expression is regulated by a phosphonoacetate-responsive LTTR; Pseudomonas fluorescens [Villarreal-Chiu 2012]
- recombinant expression in Escherichia coli strain JM105; Pseudomonas fluorescens [Kim 2011]

Purification:
- partial; Penicillium oxalicum [Forlani 2006]
- recombinant enzyme from Escherichia coli strain JM105 by ammonium sulfate fractionation, and anion exchange, hydrophobic interaction, and hydroxylapatite chromatography, followed by gel filtration; Pseudomonas fluorescens [Kim 2011]
- recombinant N-terminally His6-tagged PhnA from Escherichia coli by nickel affinity chromatography; Sinorhizobium meliloti [Borisova 2011]

Application:
- analysis (activity stain for detection of carbon-phosphorus cleavage by phosphonoacetate hydrolase in PAGE gels); Pseudomonas fluorescens [McGrath 1995a]

Names used:
- PAc hydrolase; Pseudomonas fluorescens [Kim 2011]
- PhnA; Sinorhizobium meliloti [Agarwal 2011, Borisova 2011, Perry 2013]

References:
[McGrath 1995a] McGrath, J.W.; Wisdom, G.B.; McMullan, G.; Larkin, M.J.; Quinn, J.P. The purification and properties of phosphonoacetate hydrolase, a novel carbon-phosphorus bond-cleavage enzyme from Pseudomonas fluorescens 23F (1995), Eur. J. Biochem., 234, 225-230.
[McGrath 1995b] McGrath, J.W.; Quinn, J.P. A plate assay for the detection of organophosphonate mineralization by environmental bacteria, and its modification as an activity stain for identification of the phosphonocacetate hydrolase (1995), Biotechnol. Tech., 9, 497-502.
[McMullan 1994] McMullan, G.; Quinn, J.P. In vitro characterization of a phosphate starvation-independent carbon-phosphorus bond cleavage activity in Pseudomonas fluorescens (1994), J. Bacteriol., 176, 320-324.
[Kulakova 1997] Kulakova, A.N.; Kulakov, L.A.; Quinn, J.P. Cloning of the phosphonoacetate hydrolase gene from Pseudomonas fluorescens 23F encoding a new type of carbon-phosphorus bond cleaving enzyme and its expression in Echerichia coli and Pseudomonas putida (1997), Gene, 195, 49-53.
[McGrath 1999] McGrath, J.W.; Kulakova, A.N.; Quinn, J.P. A comparison of three bacterial phosphonoacetate hydrolases from different environmental sources (1999), J. Appl. Microbiol., 86, 834-840.
[Forlani 2006] Forlani, G.; Klimek-Ochab, M.; Jaworski, J.; Lejczak, B.; Picco, A.M. Phosphonoacetic acid utilization by fungal isolates: occurrence and properties of a phosphonoacetate hydrolase in some penicillia (2006), Mycol. Res., 110, 1455-1463.
[O'Loughlin 2006] O'Loughlin, S.N.; Graham, R.L.; McMullan, G.; Ternan, N.G. A role for carbon catabolite repression in the metabolism of phosphonoacetate by Agromyces fucosus Vs2 (2006), FEMS Microbiol. Lett., 261, 133-140.
[Klimek-Ochab 2006] Klimek-Ochab, M.; Raucci, G.; Lejczak, B.; Forlani, G. Phosphonoacetate hydrolase from Penicillium oxalicum: Purification and properties, phosphate starvation-independent expression, and partial sequencing (2006), Res. Microbiol., 157, 125-135.
[Gilbert 2009] Gilbert, J.A.; Thomas, S.; Cooley, N.A.; Kulakova, A.; Field, D.; Booth, T.; McGrath, J.W.; Quinn, J.P.; Joint, I. Potential for phosphonoacetate utilization by marine bacteria in temperate coastal waters (2009), Environ. Microbiol., 11, 111-125.
[Kim 2011] Kim, A.; Benning, M.M.; OkLee, S.; Quinn, J.; Martin, B.M.; Holden, H.M.; Dunaway-Mariano, D. Divergence of chemical function in the alkaline phosphatase superfamily: structure and mechanism of the P-C bond cleaving enzyme phosphonoacetate hydrolase (2011), Biochemistry, 50, 3481-3494.
[Agarwal 2011] Agarwal, V.; Borisova, S.A.; Metcalf, W.W.; van der Donk, W.A.; Nair, S.K. Structural and mechanistic insights into C-P bond hydrolysis by phosphonoacetate hydrolase (2011), Chem. Biol., 18, 1230-1240.
[Borisova 2011] Borisova, S.A.; Christman, H.D.; Metcalf, M.E.; Zulkepli, N.A.; Zhang, J.K.; van der Donk, W.A.; Metcalf, W.W. Genetic and biochemical characterization of a pathway for the degradation of 2-aminoethylphosphonate in Sinorhizobium meliloti 1021 (2011), J. Biol. Chem., 286, 22283-22290.
[Cooley 2011] Cooley, N.A.; Kulakova, A.N.; Villarreal-Chiu, J.F.; Gilbert, J.A.; McGrath, J.W.; Quinn, J.P. Phosphonoacetate biosynthesis: in vitro detection of a novel NADP(+)-dependent phosphonoacetaldehyde-oxidizing activity in cell-extracts of the marine Roseovarius nubinhibens ISM (2011), Microbiology, 80, 335-340.
[Villarreal-Chiu 2012] Villarreal-Chiu, J.F.; Quinn, J.P.; McGrath, J.W. The genes and enzymes of phosphonate metabolism by bacteria, and their distribution in the marine environment (2012), Front. Microbiol., 3, 19.
[Perry 2013] Perry, S.L.; Guha, S.; Pawate, A.S.; Bhaskarla, A.; Agarwal, V.; Nair, S.K.; Kenis, P.J. A microfluidic approach for protein structure determination at room temperature via on-chip anomalous diffraction (2013), Lab Chip, 13, 3183-3187.